Acetogen
KEGG module M00618
Type: Signature module

[Required orthologs, block by block]
1. Reductive acetyl-CoA pathway (Wood-Ljungdahl pathway) (M00377)
2. Phosphate acetyltransferase-acetate kinase pathway, acetyl-CoA => acetate (M00579)

[Logical definition]
M00377 M00579
